IDH2 (SGD:S000005662)
GO-CAM causal activity model. Organism: Saccharomyces cerevisiae S288C.

Annotated activities:
- IDH2 acts in L-glutamate biosynthetic process [author statement supported by traceable reference: PMID 9175438]
- IDH2 acts in tricarboxylic acid cycle [author statement supported by traceable reference: PMID 9175438]
- IDH2 acts in isocitrate metabolic process [direct assay: PMID 16884682]
Other statements:
- IDH2 (contributes to isocitrate dehydrogenase (NAD+) activity) [direct assay: PMID 16884682]
- IDH2 (located in mitochondrion) [high throughput direct assay: PMID 16823961]
- IDH2 (part of isocitrate dehydrogenase complex (NAD+)) [direct assay: PMID 16884682]